Pathway: pyridoxine 5'-phosphate biosynthesis
Organism: Buchnera aphidicola subsp. Schizaphis graminum (strain Sg)

Class: Cofactor biosynthesis

Sub-pathway: pyridoxine 5'-phosphate from D-erythrose 4-phosphate
Step 3 of 5: Phosphoserine aminotransferase, gene serC (BUsg_302), UniProt P81435, EC 2.6.1.52
  O-phospho-L-serine + 2-oxoglutarate = 3-phosphooxypyruvate + L-glutamate [RHEA:14329]
  4-(phosphooxy)-L-threonine + 2-oxoglutarate = (R)-3-hydroxy-2-oxo-4-phosphooxybutanoate + L-glutamate [RHEA:16573]
  Cofactors: pyridoxal 5'-phosphate
  Location: Cytoplasm
  Function: Catalyzes the reversible conversion of 3-phosphohydroxypyruvate to phosphoserine and of 3-hydroxy-2-oxo-4-phosphonooxybutanoate to phosphohydroxythreonine.
  Evidence for the pathway: by sequence model
